Cib2 (MGI:MGI:1929293)
GO-CAM causal activity model. Organism: Mus musculus.

Annotated activities:
- Cib2 has calcium ion binding [PMID 18611855]
- Cib2 has integrin binding; input Itga7 [PMID 18611855]
- Cib2 has protein-containing complex binding; occurs in skeletal muscle tissue [PMID 18611855]
Other statements:
- Cib2 (located in muscle tendon junction (part of skeletal muscle tissue)) [PMID 18611855]
- Cib2 (located in neuromuscular junction (part of skeletal muscle tissue)) [PMID 18611855]
- Cib2 (located in sarcolemma (part of skeletal muscle tissue)) [PMID 18611855]